Relationship between the module and biological processes
Finding disagreement pathway signatures and constructing an ensemble model for cancer classification. Qiaosheng Zhang, et al. Sci Rep. 2017;7:10044. PMC5577098, Figure 9

Candidate Homo sapiens genes, from OCR of the figure and alias matching: WNT6, WNT7A, WNT5A, WNT8A, WNT3, WNT3A, WNT7B, WNT11, WNT9B, WNT2, WNT9A, WNT10B, WNT10A, WNT1, WNT4, WNT2B, WNT5B, WNT8B, WNT16
